MNXR202277: reaction in the MetaNetX namespace

Reaction: reduced [NADPH--hemoprotein reductase] (MNXM1090405) + 32-oxoeburicol (MNXM1378753) + O2 (MNXM735438) = oxidized [NADPH--hemoprotein reductase] (MNXM1090406) + 14-demethyleburicol (MNXM1378754) + formate (MNXM39) + H2O (WATER)
Not balanced or not checked.

The same reaction in each source database:
- Rhea 75435: 32-oxoeburicol + reduced [NADPH--hemoprotein reductase] + O2 = 14-demethyleburicol + formate + oxidized [NADPH--hemoprotein reductase] + H2O + 2 H(+)
